# validoxylamine A glucosyltransferase
EC 2.4.1.338
Class: Transferases > Glycosyltransferases > Hexosyltransferases
Systematic name: UDP-alpha-D-glucose:validoxylamine-A 4'-O-glucosyltransferase
Also called: vldK (gene name); valG (gene name)

Reaction
- UDP-alpha-D-glucose + validoxylamine A = UDP + validamycin A

Reactions in KEGG
- Validoxylamine A + UDP-glucose <=> Validamycin A + UDP (R11241)

Substrates
- UDP-alpha-D-glucose; validoxylamine A

Products
- UDP; validamycin A

Pathways
- Acarbose and validamycin biosynthesis (map00525)
- Metabolic pathways (map01100)
- Biosynthesis of secondary metabolites (map01110)

Comment
- The enzyme, characterized from the bacterium Streptomyces hygroscopicus subsp. limoneus, catalyses the ultimate step in the biosynthesis of the antifungal agent validamycin A.

Orthologs
- validoxylamine A glucosyltransferase (valG, K20438)

History
- EC 2.4.1.338 created 2016

References
- Bai L et al. Functional analysis of the validamycin biosynthetic gene cluster and engineered production of validoxylamine A. Chem Biol 13:387-97 (2006) PMID:16632251
- Xu H et al. Catalytic analysis of the validamycin glycosyltransferase (ValG) and enzymatic production of 4''-epi-validamycin A. J Nat Prod 71:1233-6 (2008) PMID:18563934
